Text mining of the figure suggests these Homo sapiens genes: FOXO1, FOXO3, F3, ATM, SMAD4, GSK3A, MYC, CTNNB1, C6, CDK2, CDK4, DHFR, CCNA2

Paper: PMC5345933
Pathway figure: Cell cycle proteins as promising targets in cancer therapy
